acetate kinase
KEGG ortholog K00925
Symbol: ackA
EC: 2.7.2.1

[Reactions catalysed]
ATP + Acetate <=> ADP + Acetyl phosphate (R00315)
ATP + Propanoate <=> ADP + Propanoyl phosphate (R01353)

[Pathways]
Taurine and hypotaurine metabolism (map00430)
Pyruvate metabolism (map00620)
Propanoate metabolism (map00640)
Methane metabolism (map00680)
Carbon fixation pathways in prokaryotes (map00720)
Metabolic pathways (map01100)
Microbial metabolism in diverse environments (map01120)
Carbon metabolism (map01200)

[Modules]
Methanogenesis, acetate => methane (M00357)
Phosphate acetyltransferase-acetate kinase pathway, acetyl-CoA => acetate (M00579)

[Functional classification]
Enzymes > 2. Transferases > 2.7  Transferring phosphorus-containing groups > 2.7.2  Phosphotransferases with a carboxy group as acceptor > 2.7.2.1  acetate kinase

[Genes in model organisms]
Escherichia coli K-12 MG1655: ackA
Bacillus subtilis subsp. subtilis 168: ackA
Mycobacterium tuberculosis H37Rv: ackA
Pseudomonas aeruginosa PAO1: ackA
Synechocystis sp. PCC 6803: ackA

[Cross-references]
COG: COG0282
GO: 0008776

[References]
Chittori S et al. Preliminary X-ray crystallographic studies on acetate kinase (AckA) from Salmonella typhimurium in two crystal forms. Acta Crystallogr Sect F Struct Biol Cryst Commun 67:1658-61 (2011) doi:10.1107/S1744309111043740
